Tumor cells have altered glucose metabolism
Therapeutic Implications of Targeting Energy Metabolism in Breast Cancer. Meena K. Sakharkar, et al. PPAR Res. 2013;2013:109285. PMC3575613, F3

Tumor cells have altered glucose metabolism. Many glycolytic enzymes are ubiquitously expressed in cancers. One such glycolytic enzyme is pyruvate kinase type M2 whose levels are found to be elevated in human cancer biopsies, compared to adjacent normal tissues. PKM2 is a key regulator of the metabolic budget system in tumor cells which promotes the Warburg effect and tumor growth. This tumor specific PKM2 can be switched between dimeric and tetrameric forms in cancer cells. Dimeric PKM2 has a higher K m value for the substrate PEP than the tetrameric form of PKM2 and is inactive at physiological concentrations of PEP. PKM2 is allosterically activated by the glycolytic metabolite fructose-1,6-biphosphate (FBP) and serine. This leads to accumulation of energy rich phospho metabolites upstream of glycolytic pathway which are then channelled to macromolecule biosynthesis via pentose phosphate pathway (PPP). These pathways include pyrimidine, glycerol, and serine/glycine biosynthesis (red arrows) instead of leading to oxidative metabolism for energy production thereby promoting cancer cell proliferation and tumor growth.

Possible Homo sapiens genes, matched automatically to the figure's text: ATP8A2, HK1, GCK, HK2, HK3, REG3A, ASAP2, MRPS30, PAPOLA, PDAP1, TUSC2, ASAP1, WDTC1, SF
